Organism: Homo sapiens

Subunits:
Serine-protein kinase ATM (ATM, UniProt Q13315), EC 2.7.11.1. Serine/threonine protein kinase which activates checkpoint signaling upon double strand breaks (DSBs), apoptosis and genotoxic stresses such as ionizing ultraviolet A light (UVA), thereby acting as a DNA damage sensor. Recognizes the substrate consensus sequence [ST]-Q. Phosphorylates 'Ser-139' of histone variant H2AX/H2AFX at double strand breaks (DSBs), thereby regulating DNA damage response mechanism. Also plays a role in pre-B cell allelic exclusion, a process leading to expression of a single immunoglobulin heavy chain allele to enforce clonality and monospecific recognition by the B-cell antigen receptor (BCR) expressed on individual B-lymphocytes. After the introduction of DNA breaks by the RAG complex on one immunoglobulin allele, acts by mediating a repositioning of the second allele to pericentromeric heterochromatin, preventing accessibility to the RAG complex and recombination of the second allele. Also involved in signal transduction and cell cycle control. May function as a tumor suppressor. Necessary for activation of ABL1 and SAPK. Phosphorylates DYRK2, CHEK2, p53/TP53, FANCD2, NFKBIA, BRCA1, CTIP, nibrin (NBN), TERF1, RAD9 and DCLRE1C. May play a role in vesicle and/or protein transport. Could play a role in T-cell development, gonad and neurological function. Plays a role in replication-dependent histone mRNA degradation. Binds DNA ends. Phosphorylation of DYRK2 in nucleus in response to genotoxic stress prevents its MDM2-mediated ubiquitination and subsequent proteasome degradation. Phosphorylates ATF2 which stimulates its function in DNA damage response.
Fanconi anemia group D2 protein (FANCD2, UniProt Q9BXW9). Required for maintenance of chromosomal stability. Promotes accurate and efficient pairing of homologs during meiosis. Involved in the repair of DNA double-strand breaks, both by homologous recombination and single-strand annealing. May participate in S phase and G2 phase checkpoint activation upon DNA damage. Plays a role in preventing breakage and loss of missegregating chromatin at the end of cell division, particularly after replication stress. Required for the targeting, or stabilization, of BLM to non-centromeric abnormal structures induced by replicative stress. Promotes BRCA2/FANCD1 loading onto damaged chromatin. May also be involved in B-cell immunoglobulin isotype switching.
Mediator of DNA damage checkpoint protein 1 (MDC1, UniProt Q14676). Required for checkpoint mediated cell cycle arrest in response to DNA damage within both the S phase and G2/M phases of the cell cycle. May serve as a scaffold for the recruitment of DNA repair and signal transduction proteins to discrete foci of DNA damage marked by 'Ser-139' phosphorylation of histone H2AFX. Also required for downstream events subsequent to the recruitment of these proteins. These include phosphorylation and activation of the ATM, CHEK1 and CHEK2 kinases, and stabilization of TP53 and apoptosis. ATM and CHEK2 may also be activated independently by a parallel pathway mediated by TP53BP1.
Double-strand break repair protein MRE11A (MRE11A, UniProt P49959). Component of the MRN complex, which plays a central role in double-strand break (DSB) repair, DNA recombination, maintenance of telomere integrity and meiosis. The complex possesses single-strand endonuclease activity and double-strand- specific 3'-5' exonuclease activity, which are provided by MRE11A. RAD50 may be required to bind DNA ends and hold them in close proximity. This could facilitate searches for short or long regions of sequence homology in the recombining DNA templates, and may also stimulate the activity of DNA ligases and/or restrict the nuclease activity of MRE11A to prevent nucleolytic degradation past a given point. The complex may also be required for DNA damage signaling via activation of the ATM kinase. In telomeres the MRN complex may modulate t-loop formation
Nibrin (NBN, UniProt O60934). Component of the MRE11-RAD50-NBN (MRN complex) which plays a critical role in the cellular response to DNA damage and the maintenance of chromosome integrity. The complex is involved in double-strand break (DSB) repair, DNA recombination, maintenance of telomere integrity, cell cycle checkpoint control and meiosis. The complex possesses single-strand endonuclease activity and double-strand-specific 3'-5' exonuclease activity, which are provided by MRE11A. RAD50 may be required to bind DNA ends and hold them in close proximity. NBN modulate the DNA damage signal sensing by recruiting PI3/PI4-kinase family members ATM, ATR, and probably DNA-PKcs to the DNA damage sites and activating their functions. It can also recruit MRE11 and RAD50 to the proximity of DSBs by an interaction with the histone H2AX. NBN also functions in telomere length maintenance by generating the 3' overhang which serves as a primer for telomerase dependent telomere elongation. NBN is a major player in the control of intra-S-phase checkpoint and there is some evidence that NBN is involved in G1 and G2 checkpoints. The roles of NBS1/MRN encompass DNA damage sensor, signal transducer, and effector, which enable cells to maintain DNA integrity and genomic stability. Forms a complex with RBBP8 to link DNA double-strand break sensing to resection. Enhances AKT1 phosphorylation possibly by association with the mTORC2 complex.
DNA repair protein RAD50 (RAD50, UniProt Q92878), EC 3.6.-.-. Component of the MRN complex, which plays a central role in double-strand break (DSB) repair, DNA recombination, maintenance of telomere integrity and meiosis. The complex possesses single-strand endonuclease activity and double-strand-specific 3'-5' exonuclease activity, which are provided by MRE11A. RAD50 may be required to bind DNA ends and hold them in close proximity. This could facilitate searches for short or long regions of sequence homology in the recombining DNA templates, and may also stimulate the activity of DNA ligases and/or restrict the nuclease activity of MRE11A to prevent nucleolytic degradation past a given point. The complex may also be required for DNA damage signaling via activation of the ATM kinase. In telomeres the MRN complex may modulate t-loop formation.

Enzyme or complex: MDC1-MRN-ATM-FANCD2 complex